3,4',7-trihydroxy-3'-methoxyflavone
Mus musculus, Comparative Toxicogenomics Database, MeSH C560847

Effects on cell and tissue processes:
- 3,4',7-trihydroxy-3'-methoxyflavone inhibits the reaction [INS protein results in increased establishment of protein localization to plasma membrane], in 3T3-L1 Cells (PMID 30591588)
- 3,4',7-trihydroxy-3'-methoxyflavone inhibits the reaction [[INS protein results in increased establishment of protein localization to plasma membrane] which affects the localization of SLC2A4 protein], in 3T3-L1 Cells (PMID 30591588)
